# CLE18
Organism: Arabidopsis thaliana
Protein name: CLAVATA3/ESR (CLE)-related protein 18

Receptors in cell-cell communication lists:
- AT2G23950: listed by PlantPhoneDB; from literature
- BAM1 (Leucine-rich repeat receptor-like serine/threonine-protein kinase BAM1): listed by PlantPhoneDB; from literature
- BAM2 (Leucine-rich repeat receptor-like serine/threonine-protein kinase BAM2): listed by PlantPhoneDB; from literature
- CLV2 (Receptor-like protein CLAVATA2): listed by PlantPhoneDB; from STRING; from literature
- CRN (Inactive leucine-rich repeat receptor-like protein kinase CORYNE): listed by PlantPhoneDB; from STRING; from literature